# Signaling by Thromboxane
Organism: Homo sapiens
Source: CellPhoneDB v5

Ligand -> receptor pairs (+ joins subunits):
- TAX1BP3 -> ADGRB1 (ligand-receptor)
- TAX1BP3 -> ADGRB2 (ligand-receptor)
- ThromboxaneA2 (made or released through TBXAS1) -> TBXA2R (ligand-receptor)

Ligand-side genes: TAX1BP3 (Tax1-binding protein 3); TBXAS1 (Thromboxane-A synthase)
Receptor genes: ADGRB1 (Adhesion G protein-coupled receptor B1); ADGRB2 (Adhesion G protein-coupled receptor B2); TBXA2R (Thromboxane A2 receptor)